Pathway figure: The effect of fold change with RNA-seq analysis for toll-like receptor nine signaling pathway in lung
Paper: Ma Huang Tang ameliorates bronchial asthma symptoms through the TLR9 pathway. Jiayuan Jiao, et al. Pharm Biol. 2018;56(1):580-593. PMC6237163, F7
Automatic matches of the figure's words to Homo sapiens gene names (unchecked): MYD88, IRAK4, IRAK1, TAB2, NFKB1, TLR9
Automatic matches of the figure's words to Mus musculus gene names (unchecked): Myd88, Irak4, Irak1, Tab2, Nfkb1, Tlr9

Caption: The effect of fold change with RNA-seq analysis for toll-like receptor nine signaling pathway in lung. Fold change: MHT8/Model, upregulated or downregulated percentage: (MHT8-Model)/Model. Toll-like receptor 9 signaling pathway in lung sample. MHT8: Mahuang Tang group of 8 g/kg; Model: model group.
